Monocyte differentiation antigen CD14 (gene CD14, UniProt P08571, HMDBP13758); also called Myeloid cell-specific leucine-rich glycoprotein

Organism: Homo sapiens
Specific function: Coreceptor for bacterial lipopolysaccharide (PubMed:1698311, PubMed:23264655). In concert with LBP, binds to monomeric lipopolysaccharide and delivers it to the LY96/TLR4 complex, thereby mediating the innate immune response to bacterial lipopolysaccharide (LPS) (PubMed:20133493, PubMed:23264655, PubMed:22265692). Acts via MyD88, TIRAP and TRAF6, leading to NF-kappa-B activation, cytokine secretion and the inflammatory response (PubMed:8612135). Acts as a coreceptor for TLR2:TLR6 heterodimer in response to diacylated lipopeptides and for TLR2:TLR1 heterodimer in response to triacylated lipopeptides, these clusters trigger signaling from the cell surface and subsequently are targeted to the Golgi in a lipid-raft dependent pathway (PubMed:16880211). Binds electronegative LDL (LDL(-)) and mediates the cytokine release induced by LDL(-) (PubMed:23880187).

Pathways:
Acute myeloid leukemia (map05221); Amoebiasis (map05146); Hematopoietic cell lineage (map04640); Legionellosis (map05134); Lipid and atherosclerosis (map05417); MAPK signaling pathway (map04010); NF-kappa B signaling pathway (map04064); Pertussis (map05133); Phagosome (map04145); Salmonella infection (map05132); Shigellosis (map05131); Toll-like receptor signaling pathway (map04620); Transcriptional misregulation in cancer (map05202); Tuberculosis (map05152)

Associated metabolites:
Lipopolysaccharide

Gene Ontology:
Biological process: I-kappaB kinase/NF-kappaB cascade; positive regulation of interleukin-8 production; response to electrical stimulus; response to tumor necrosis factor; positive regulation of type I interferon production; MyD88-dependent toll-like receptor signaling pathway; toll-like receptor 4 signaling pathway; TRIF-dependent toll-like receptor signaling pathway; receptor-mediated endocytosis; response to magnesium ion; neutrophil degranulation; response to heat; apoptotic signaling pathway; lipopolysaccharide-mediated signaling pathway; cellular response to triacyl bacterial lipopeptide; phagocytosis; positive regulation of interferon-gamma production; positive regulation of tumor necrosis factor production; cellular response to lipoteichoic acid; toll-like receptor signaling pathway; negative regulation of MyD88-independent toll-like receptor signaling pathway; positive regulation of NIK/NF-kappaB signaling; cellular response to diacyl bacterial lipopeptide; toll-like receptor TLR6:TLR2 signaling pathway; response to ethanol; innate immune response; necroptotic process; MyD88-independent toll-like receptor signaling pathway; cellular response to molecule of bacterial origin; positive regulation of endocytosis; inflammatory response; cellular response to lipopolysaccharide; apoptotic process; cell surface receptor signaling pathway; toll-like receptor TLR1:TLR2 signaling pathway
Cellular component: lipopolysaccharide receptor complex; external side of plasma membrane; extracellular space; plasma membrane; extracellular vesicular exosome; membrane raft; Golgi apparatus; extracellular region; anchored to external side of plasma membrane; secretory granule membrane; endosome membrane
Molecular function: opsonin receptor activity; lipoteichoic acid binding; lipopeptide binding; peptidoglycan receptor activity; lipopolysaccharide binding

References:
PMID 19159218, PMID 15489334, PMID 16335952, PMID 19838169, PMID 18810425, PMID 24275569, PMID 16880211, PMID 3385210, PMID 2453848, PMID 2472171, PMID 2462937, PMID 2779588, PMID 1698311, PMID 8612135, PMID 11274165, PMID 20133493, PMID 22265692, PMID 23880187, PMID 25497142, PMID 25965346, PMID 23264655